# potassium voltage-gated channel Shaw-related subfamily C member 4
KEGG ortholog K04890
Symbol: KCNC4, KV3.4

Functional classification
- KEGG Orthology (KO) > Brite Hierarchies > Protein families: signaling and cellular processes > Ion channels
- Ion channels > Voltage-gated cation channels > Potassium channel, voltage-gated (Kv)

Genes in model organisms
- Homo sapiens (human): KCNC4
- Mus musculus (house mouse): Kcnc4
- Rattus norvegicus (rat): Kcnc4
- Danio rerio (zebrafish): kcnc4

Cross-references
- GO: 0005251
- TC: 1.A.1.2

References
- Palme D et al. Kv3.4 potassium channel-mediated electrosignaling controls cell cycle and survival of irradiated leukemia cells. Pflugers Arch 465:1209-21 (2013) doi:10.1007/s00424-013-1249-5
